Signed pathway graph from BioCarta. Organism: Homo sapiens.

- CASP7 activates or gives rise to (+) CASP7 0-0
- CASP7 promotes (+) apoptosis (process)
- CASP3 activates or gives rise to (+) CASP3 0-0
- CASP6 activates or gives rise to (+) CASP6 0-0
- CYCS activates or gives rise to (+) APAF-1/Caspase 9
- EEF1A1 activates or gives rise to (+) CASP9
- TIA1 promotes (+) viral genome replication (process)
- TIAL1 promotes (+) viral genome replication (process)
- APAF-1/Caspase 9 is a complex of APAF1, CASP9
- APAF-1/Caspase 9 activates or gives rise to (+) CASP7 0-0; CASP3 0-0; CASP6 0-0
- CASP6 0-0 promotes (+) apoptosis (process)
- CASP3 0-0 promotes (+) apoptosis (process)
- WNV RNA activates or gives rise to (+) WNV RNA; CASP9
- WNV RNA promotes (+) viral genome replication (process)
- viral genome replication activates or gives rise to (+) WNV RNA

Genes (9): APAF1, CASP3, CASP6, CASP7, CASP9, CYCS, EEF1A1, TIA1, TIAL1

Pathway: west nile virus